MNXR193418: branched-chain-fatty-acid kinase

Reaction: 2-methylbutanoyl phosphate + ADP = ATP + 2-methylbutanoate
Mass and charge balanced.
EC numbers: 2.7.2.14 (branched-chain-fatty-acid kinase)

The same reaction in each source database:
- MetaCyc RXN-21791: ATP + 2-methylbutanoate => ADP + 2-methylbutanoyl phosphate
